Ortholog: UDP-N-acetylglucosamine kinase
KEGG ortholog K16214
Symbol: pezT
EC: 2.7.1.176

## Functional classification
KEGG Orthology (KO) > Brite Hierarchies > Protein families: signaling and cellular processes > Prokaryotic defense system
Enzymes > 2. Transferases > 2.7  Transferring phosphorus-containing groups > 2.7.1  Phosphotransferases with an alcohol group as acceptor > 2.7.1.176  UDP-N-acetylglucosamine kinase
Prokaryotic defense system > Toxin-antitoxin system (TA system) > Type II TA system > PezT-PezA

## References
Khoo SK et al. Molecular and structural characterization of the PezAT chromosomal toxin-antitoxin system of the human pathogen Streptococcus pneumoniae. J Biol Chem 282:19606-18 (2007) doi:10.1074/jbc.M701703200
